KCNF1: pathway-derived functional interactions
Reactome functional interaction network. Organism: Homo sapiens.

- KCNF1 is functionally linked, without direction, to [same complex] KCNAB1, KCNAB2, KCNAB3.